Equation: L-methionyl-[protein] + [thioredoxin]-disulfide + H2O = L-methionyl-(S)-S-oxide-[protein] + [thioredoxin]-dithiol
Left side:
- L-methionyl-[protein]: GENERIC:12313; reactive part L-methionine residue (CHEBI:16044)
- [thioredoxin]-disulfide: GENERIC:10700; reactive part L-cystine residue (CHEBI:50058, position n/n+3)
- H2O [water]: CHEBI:15377; formula H2O, charge 0; SMILES O
Right side:
- L-methionyl-(S)-S-oxide-[protein]: GENERIC:12315; reactive part L-methionine (S)-S-oxide residue (CHEBI:44120)
- [thioredoxin]-dithiol: GENERIC:10698; reactive part L-cysteine residue (CHEBI:29950, position n); reactive part L-cysteine residue (CHEBI:29950, position n+3)
Reaction SMILES (left to right): *N[C@@H](CCSC)C(*)=O.*N[C@@H](CSSC[C@H](N*)C(*)=O)C(*)=O.[H]O[H]>>*N[C@@H](CC[S@](C)=O)C(*)=O.*N[C@@H](CS)C(*)=O.*N[C@@H](CS)C(*)=O
Status: approved, chemically balanced.

Enzymes curated in Swiss-Prot (327 proteins, 298 organisms):
- Arabidopsis thaliana (Mouse-ear cress): MSR4 (P54150; experimental; PMID:10806242); MSRA1 (Q9FKF7); MSRA3 (Q9LY14; physiological direction right-to-left; experimental; PMID:10806242); MRSA2 (Q9LY15; curator inference; PMID:15031406); MSRA5 (Q9SL43)
- Bos taurus (Bovine): MSRA (P54149; experimental; PMID:8700890)
- Drosophila melanogaster (Fruit fly): MsrA (P08761; physiological direction right-to-left; experimental; PMID:12145281, PMID:30529269)
- Escherichia coli (strain K12): msrA (P0A744; experimental; PMID:10964927)
- Homo sapiens (Human): MSRA (Q9UJ68; experimental; PMID:10452521, PMID:12039877)
- Mus musculus (Mouse): Msra (Q9D6Y7; experimental; PMID:21079812)
- Oryza sativa subsp. japonica (Rice): MSRA4 (Q336R9; experimental; PMID:19415325); MSRA5 (Q5VPG8); MSRA2-2 (Q7XUP6); MSRA2-1 (Q7XUP7)
- Rattus norvegicus (Rat): Msra (Q923M1; experimental; PMID:12693988)
- Staphylococcus aureus (strain Mu50 / ATCC 700699): msrA1 (P0A081; experimental; PMID:11779133); msrA2 (P65445)
- Staphylococcus aureus (strain N315): msrA1 (P0A082; experimental; PMID:11779133); msrA2 (P65446)
- Streptococcus pneumoniae (strain ATCC BAA-255 / R6): msrAB1 (P0A3R0; experimental; PMID:8755589); msrAB2 (P65444)
- Acidobacterium capsulatum (strain ATCC 51196 / DSM 11244 / BCRC 80197 / JCM 7670 / NBRC 15755 / NCIMB 13165 / 161): msrA (C1F1B8; by sequence model)
- Acinetobacter baumannii (strain AB0057): msrA (B7I4T7; by sequence model)
- Acinetobacter baumannii (strain AB307-0294): msrA (B7H0P7; by sequence model)
- Acinetobacter baumannii (strain ACICU): msrA (B2I399; by sequence model)
- Acinetobacter baumannii (strain ATCC 17978 / DSM 105126 / CIP 53.77 / LMG 1025 / NCDC KC755 / 5377): msrA (A3M1W6; by sequence model)
- Acinetobacter baumannii (strain AYE): msrA (B0V4P7; by sequence model)
- Acinetobacter baumannii (strain SDF): msrA (B0VL72; by sequence model)
- Aggregatibacter actinomycetemcomitans (Actinobacillus actinomycetemcomitans) (Haemophilus actinomycetemcomitans): msrAB (Q9AL99)
- Agrobacterium fabrum (strain C58 / ATCC 33970) (Agrobacterium tumefaciens (strain C58)): msrA (Q7D255; by sequence model)
- Alkaliphilus metalliredigens (strain QYMF): msrA (A6TUE9; by sequence model)
- Arthrobacter sp. (strain FB24): msrA (A0JXQ4; by sequence model)
- Azorhizobium caulinodans (strain ATCC 43989 / DSM 5975 / JCM 20966 / LMG 6465 / NBRC 14845 / NCIMB 13405 / ORS 571): msrA (A8IPQ8; by sequence model)
- Azotobacter vinelandii (strain DJ / ATCC BAA-1303): msrA (C1DGW5; by sequence model)
- Bacillus licheniformis (strain ATCC 14580 / DSM 13 / JCM 2505 / CCUG 7422 / NBRC 12200 / NCIMB 9375 / NCTC 10341 / NRRL NRS-1264 / Gibson 46): msrA (Q65ID1; by sequence model)
- Bacillus pumilus (strain SAFR-032): msrA (A8FEA4; by sequence model)
- Bacillus subtilis (strain 168): msrA (P54154)
- Bacillus velezensis (strain DSM 23117 / BGSC 10A6 / LMG 26770 / FZB42) (Bacillus amyloliquefaciens subsp. plantarum): msrA (A7Z5S2; by sequence model)
- Brassica napus (Rape): PMSR (P54151)
- Brucella abortus (strain 2308): msrA (Q2YJM1; by sequence model)
- Brucella abortus (strain S19): msrA (B2SC53; by sequence model)
- Brucella abortus biovar 1 (strain 9-941): msrA (Q576P8; by sequence model)
- Brucella anthropi (Ochrobactrum anthropi): msrA (Q93S39; by sequence model)
- Brucella anthropi (strain ATCC 49188 / DSM 6882 / CCUG 24695 / JCM 21032 / LMG 3331 / NBRC 15819 / NCTC 12168 / Alc 37) (Ochrobactrum anthropi): msrA (A6WYH5; by sequence model)
- Brucella canis (strain ATCC 23365 / NCTC 10854 / RM-666): msrA (A9MCZ5; by sequence model)
- Brucella melitensis biotype 1 (strain ATCC 23456 / CCUG 17765 / NCTC 10094 / 16M): msrA (Q8YDE7; by sequence model)
- Brucella melitensis biotype 2 (strain ATCC 23457): msrA (C0RMK6; by sequence model)
- Brucella ovis (strain ATCC 25840 / 63/290 / NCTC 10512): msrA (A5VVX1; by sequence model)
- Brucella suis (strain ATCC 23445 / NCTC 10510): msrA (A9WW77; by sequence model)
- Brucella suis biovar 1 (strain 1330): msrA (Q8FUZ0; by sequence model)
- Campylobacter fetus: msrAB (Q93KF3)
- Campylobacter jejuni (strain RM1221): msrA (Q5HVD4; by sequence model)
- Campylobacter jejuni subsp. doylei (strain ATCC BAA-1458 / RM4099 / 269.97): msrA (A7H4H5; by sequence model)
- Campylobacter jejuni subsp. jejuni serotype O:2 (strain ATCC 700819 / NCTC 11168): mrsA (Q9PHN0; by sequence model)
- Campylobacter jejuni subsp. jejuni serotype O:23/36 (strain 81-176): msrA (A1VYZ7; by sequence model)
- Campylobacter jejuni subsp. jejuni serotype O:6 (strain 81116 / NCTC 11828): msrA (A8FL58; by sequence model)
- Caulobacter vibrioides (strain ATCC 19089 / CIP 103742 / CB 15) (Caulobacter crescentus): msrA2 (Q9A9E9); msrA1 (Q9A9I6)
- Chromobacterium violaceum (strain ATCC 12472 / DSM 30191 / JCM 1249 / CCUG 213 / NBRC 12614 / NCIMB 9131 / NCTC 9757 / MK): msrA (Q7NVL7; by sequence model)
- Clavibacter michiganensis subsp. michiganensis (strain NCPPB 382): msrA (A5CQY7; by sequence model)
- Clavibacter sepedonicus (Clavibacter michiganensis subsp. sepedonicus): msrA (B0RBB1; by sequence model)
- Clostridium acetobutylicum (strain ATCC 824 / DSM 792 / JCM 1419 / IAM 19013 / LMG 5710 / NBRC 13948 / NRRL B-527 / VKM B-1787 / 2291 / W): msrA (Q97MV3; by sequence model)
- Clostridium botulinum (strain 657 / Type Ba4): msrA (C3KXI0; by sequence model)
- Clostridium botulinum (strain ATCC 19397 / Type A): msrA (A7FUX9; by sequence model)
- Clostridium botulinum (strain Hall / ATCC 3502 / NCTC 13319 / Type A): msrA (A5I348; by sequence model)
- Clostridium botulinum (strain Kyoto / Type A2): msrA (C1FPF1; by sequence model)
- Clostridium botulinum (strain Langeland / NCTC 10281 / Type F): msrA (A7GEN6; by sequence model)
- Clostridium botulinum (strain Loch Maree / Type A3): msrA (B1KU02; by sequence model)
- Clostridium botulinum (strain Okra / Type B1): msrA (B1IMT7; by sequence model)
- Clostridium perfringens (strain 13 / Type A): msrA (Q8XH97; by sequence model)
- Clostridium perfringens (strain ATCC 13124 / DSM 756 / JCM 1290 / NCIMB 6125 / NCTC 8237 / Type A): msrA (Q0TM63; by sequence model)
- Clostridium perfringens (strain SM101 / Type A): msrA (Q0SPW9; by sequence model)
- Clostridium tetani (strain Massachusetts / E88): msrA (Q899M3; by sequence model)
- Corynebacterium diphtheriae (strain ATCC 700971 / NCTC 13129 / Biotype gravis): msrA (Q6NEL2; by sequence model)
- Corynebacterium efficiens (strain DSM 44549 / YS-314 / AJ 12310 / JCM 11189 / NBRC 100395): msrA (Q8FLU6; by sequence model)
- Corynebacterium glutamicum (strain ATCC 13032 / DSM 20300 / JCM 1318 / BCRC 11384 / CCUG 27702 / LMG 3730 / NBRC 12168 / NCIMB 10025 / NRRL B-2784 / 534): msrA (Q8NLL5; by sequence model)
- Corynebacterium glutamicum (strain R): msrA (A4QHY3; by sequence model)
- Corynebacterium kroppenstedtii (strain DSM 44385 / JCM 11950 / CIP 105744 / CCUG 35717): msrA (C4LG69; by sequence model)
- Corynebacterium melassecola: msrA (Q9APY4; by sequence model)
- Cronobacter sakazakii (strain ATCC BAA-894) (Enterobacter sakazakii): msrA (A7MM56; by sequence model)
- Deinococcus radiodurans (strain ATCC 13939 / DSM 20539 / JCM 16871 / CCUG 27074 / LMG 4051 / NBRC 15346 / NCIMB 9279 / VKM B-1422 / R1): msrA (Q9RTB6)
- Dickeya dadantii (strain 3937) (Erwinia chrysanthemi (strain 3937)): msrA (Q9ZEQ8)
- Dictyostelium discoideum (Social amoeba): msrA (Q551H3)
- Ectopseudomonas mendocina (strain ymp) (Pseudomonas mendocina): msrA (A4XPS6; by sequence model)
- Enterobacter sp. (strain 638): msrA (A4W5V5; by sequence model)
- Enterococcus faecalis (Streptococcus faecalis): msrAB (P86890; by similarity)
- Erwinia tasmaniensis (strain DSM 17950 / CFBP 7177 / CIP 109463 / NCPPB 4357 / Et1/99): msrA (B2VHZ5; by sequence model)
- Escherichia coli (strain 55989 / EAEC): msrA (B7LCT1; by sequence model)
- Escherichia coli (strain ATCC 8739 / DSM 1576 / NBRC 3972 / NCIMB 8545 / WDCM 00012 / Crooks): msrA (B1ISY2; by sequence model)
- Escherichia coli (strain K12 / DH10B): msrA (B1XDW8; by sequence model)
- Escherichia coli (strain K12 / MC4100 / BW2952): msrA (C4ZR95; by sequence model)
- Escherichia coli (strain SE11): msrA (B6I2D2; by sequence model)
- Escherichia coli (strain SMS-3-5 / SECEC): msrA (B1LRA3; by sequence model)
- Escherichia coli O127:H6 (strain E2348/69 / EPEC): msrA (B7UQN3; by sequence model)
- Escherichia coli O139:H28 (strain E24377A / ETEC): msrA (A7ZV98; by sequence model)
- Escherichia coli O157:H7: msrA (Q8XCG3)
- Escherichia coli O157:H7 (strain EC4115 / EHEC): msrA (B5Z3H5; by sequence model)
- Escherichia coli O17:K52:H18 (strain UMN026 / ExPEC): msrA (B7NGF6; by sequence model)
- Escherichia coli O45:K1 (strain S88 / ExPEC): msrA (B7MLN1; by sequence model)
- Escherichia coli O6:H1 (strain CFT073 / ATCC 700928 / UPEC): msrA (Q8FAG4)
- Escherichia coli O6:K15:H31 (strain 536 / UPEC): msrA (Q0T9G6; by sequence model)
- Escherichia coli O7:K1 (strain IAI39 / ExPEC): msrA (B7NUD2; by sequence model)
- Escherichia coli O8 (strain IAI1): msrA (B7M9I1; by sequence model)
- Escherichia coli O81 (strain ED1a): msrA (B7MTA1; by sequence model)
- Escherichia coli O9:H4 (strain HS): msrA (A8A7X5; by sequence model)
- Escherichia fergusonii (strain ATCC 35469 / DSM 13698 / CCUG 18766 / IAM 14443 / JCM 21226 / LMG 7866 / NBRC 102419 / NCTC 12128 / CDC 0568-73): msrA (B7LMP0; by sequence model)
- Fragaria ananassa (Strawberry) (Fragaria chiloensis x Fragaria virginiana): (P54152)
- Geobacter metallireducens (strain ATCC 53774 / DSM 7210 / GS-15): msrA (Q39Z11; by sequence model)
- Geobacter sulfurreducens (strain ATCC 51573 / DSM 12127 / PCA): msrA (Q747V4; by sequence model)
- Granulibacter bethesdensis (strain ATCC BAA-1260 / CGDNIH1): msrA (Q0BPD5; by sequence model)
- Haemophilus influenzae (strain ATCC 51907 / DSM 11121 / KW20 / Rd): msrAB (P45213)
- Halalkalibacterium halodurans (strain ATCC BAA-125 / DSM 18197 / FERM 7344 / JCM 9153 / C-125) (Bacillus halodurans): msrA (Q9KAN8; by sequence model)
- Halobacterium salinarum (strain ATCC 29341 / DSM 671 / R1): msrA (B0R518; by sequence model)
- Halobacterium salinarum (strain ATCC 700922 / JCM 11081 / NRC-1) (Halobacterium halobium): msrA (Q9HQG0; by sequence model)
- Haloquadratum walsbyi (strain DSM 16790 / HBSQ001): msrA (Q18J40; by sequence model)
- Helicobacter hepaticus (strain ATCC 51449 / 3B1): msrA (Q7VI69; by sequence model)
- Helicobacter pylori (strain ATCC 700392 / 26695) (Campylobacter pylori): msrAB (O25011)
- Helicobacter pylori (strain J99 / ATCC 700824) (Campylobacter pylori J99): msrAB (Q9ZMK8)
- Klebsiella variicola (strain 342) (Klebsiella pneumoniae): msrA (B5Y2Y3; by sequence model)
- Lachnoclostridium phytofermentans (strain ATCC 700394 / DSM 18823 / ISDg) (Clostridium phytofermentans): msrA (A9KPX7; by sequence model)
- Lactococcus lactis subsp. lactis (strain IL1403) (Streptococcus lactis): msrA2 (Q9CE42); msrA1 (Q9CFC8)
- Lactuca sativa (Garden lettuce): (Q9SEC2)
- Latilactobacillus sakei subsp. sakei (strain 23K) (Lactobacillus sakei subsp. sakei): msrA (Q38XB4; by sequence model)
- Leifsonia xyli subsp. xyli (strain CTCB07): msrA (Q6AG94; by sequence model)
- Leptospira borgpetersenii serovar Hardjo-bovis (strain JB197): msrA (Q04PP8; by sequence model)
- Leptospira borgpetersenii serovar Hardjo-bovis (strain L550): msrA (Q055M2; by sequence model)
- Leuconostoc mesenteroides subsp. mesenteroides (strain ATCC 8293 / DSM 20343 / BCRC 11652 / CCM 1803 / JCM 6124 / NCDO 523 / NBRC 100496 / NCIMB 8023 / NCTC 12954 / NRRL B-1118 / 37Y): msrA (Q03W54; by sequence model)
- Ligilactobacillus salivarius (strain UCC118) (Lactobacillus salivarius): msrA (Q1WU33; by sequence model)
- Limosilactobacillus reuteri (strain DSM 20016) (Lactobacillus reuteri): msrA (A5VKT1; by sequence model)
- Listeria innocua serovar 6a (strain ATCC BAA-680 / CLIP 11262): msrA (Q92AE8; by sequence model)
- Listeria monocytogenes serotype 4a (strain HCC23): msrA (B8DDP2; by sequence model)
- Listeria monocytogenes serotype 4b (strain CLIP80459): msrA (C1KWF9; by sequence model)
- Listeria monocytogenes serotype 4b (strain F2365): msrA (Q71YF6; by sequence model)
- Listeria monocytogenes serovar 1/2a (strain ATCC BAA-679 / EGD-e): msrA (Q8Y640; by sequence model)
- Listeria welshimeri serovar 6b (strain ATCC 35897 / DSM 20650 / CCUG 15529 / CIP 8149 / NCTC 11857 / SLCC 5334 / V8): msrA (A0AJW5; by sequence model)
- Malacoplasma penetrans (strain HF-2) (Mycoplasma penetrans): msrA (Q8EVK2; by sequence model)
- Maricaulis maris (strain MCS10) (Caulobacter maris): msrA (Q0ATD8; by sequence model)
- Mesorhizobium japonicum (strain LMG 29417 / CECT 9101 / MAFF 303099) (Mesorhizobium loti (strain MAFF 303099)): msrA2 (Q98DV6); msrA1 (Q98JV5)
- Metamycoplasma arthritidis (strain 158L3-1) (Mycoplasma arthritidis): msrA (B3PND9; by sequence model)
- Methanococcoides burtonii (strain DSM 6242 / NBRC 107633 / OCM 468 / ACE-M): msrA (Q12TP4; by sequence model)
- Methanococcus maripaludis (strain C5 / ATCC BAA-1333): msrA (A4FYX5; by sequence model)
- Methanococcus maripaludis (strain C6 / ATCC BAA-1332): msrA (A9AB97; by sequence model)
- Methanococcus maripaludis (strain C7 / ATCC BAA-1331): msrA (A6VFD6; by sequence model)
- Methanococcus maripaludis (strain DSM 14266 / JCM 13030 / NBRC 101832 / S2 / LL): msrA (Q6LYY1; by sequence model)
- Methanoculleus marisnigri (strain ATCC 35101 / DSM 1498 / JR1): msrA (A3CUG3; by sequence model)
- Methanosarcina acetivorans (strain ATCC 35395 / DSM 2834 / JCM 12185 / C2A): msrA (Q8TQV6; by sequence model)
- Methanosarcina mazei (strain ATCC BAA-159 / DSM 3647 / Goe1 / Go1 / JCM 11833 / OCM 88) (Methanosarcina frisia): msrA (Q8PUD6; by sequence model)
- Methanospirillum hungatei JF-1 (strain ATCC 27890 / DSM 864 / NBRC 100397 / JF-1): msrA (Q2FQ35; by sequence model)
- Methanothermobacter thermautotrophicus (strain ATCC 29096 / DSM 1053 / JCM 10044 / NBRC 100330 / Delta H) (Methanobacterium thermoautotrophicum): msrA (O26635)
- Methylobacterium nodulans (strain LMG 21967 / CNCM I-2342 / ORS 2060): msrA (B8IJD1; by sequence model)
- Methylobacterium sp. (strain 4-46): msrA (B0UCG5; by sequence model)
- Methylococcus capsulatus (strain ATCC 33009 / NCIMB 11132 / Bath): msrA (Q602T2; by sequence model)
- Mycobacterium bovis (strain ATCC BAA-935 / AF2122/97): msrA (P0A5L1; by sequence model)
- Mycobacterium bovis (strain BCG / Pasteur 1173P2): msrA (A1KEV7; by sequence model)
- Mycobacterium bovis (strain BCG / Tokyo 172 / ATCC 35737 / TMC 1019): msrA (C1AJG2; by sequence model)
- Mycobacterium leprae (strain Br4923): msrA (B8ZTJ5; by sequence model)
- Mycobacterium leprae (strain TN): msrA (Q9CCZ3; by sequence model)
- Mycobacterium marinum (strain ATCC BAA-535 / M): msrA (B2HLR5; by sequence model)
- Mycobacterium sp. (strain JLS): msrA (A3Q7V7; by sequence model)
- Mycobacterium sp. (strain KMS): msrA (A1UNG1; by sequence model)
- Mycobacterium sp. (strain MCS): msrA (Q1B1N8; by sequence model)
- Mycobacterium tuberculosis (strain ATCC 25177 / H37Ra): msrA (A5TYL2; by sequence model)
- Mycobacterium tuberculosis (strain ATCC 25618 / H37Rv): msrA (P9WJM5; by sequence model)
- Mycobacterium tuberculosis (strain CDC 1551 / Oshkosh): msrA (P9WJM4; by sequence model)
- Mycobacterium ulcerans (strain Agy99): msrA (A0PWH2; by sequence model)
- Mycolicibacterium gilvum (strain PYR-GCK) (Mycobacterium gilvum (strain PYR-GCK)): msrA (A4T413; by sequence model)
- Mycolicibacterium paratuberculosis (strain ATCC BAA-968 / K-10) (Mycobacterium paratuberculosis): msrA (Q73U14; by sequence model)
- Mycolicibacterium vanbaalenii (strain DSM 7251 / JCM 13017 / BCRC 16820 / KCTC 9966 / NRRL B-24157 / PYR-1) (Mycobacterium vanbaalenii): msrA (A1TH24; by sequence model)
- Mycoplasmoides genitalium (strain ATCC 33530 / DSM 19775 / NCTC 10195 / G37) (Mycoplasma genitalium): msrA (P47648)
- Mycoplasmoides pneumoniae (strain ATCC 29342 / M129 / Subtype 1) (Mycoplasma pneumoniae): msrA (P75188)
- Mycoplasmopsis pulmonis (strain UAB CTIP) (Mycoplasma pulmonis): msrA (Q98PE5; by sequence model)
- Natronomonas pharaonis (strain ATCC 35678 / DSM 2160 / CIP 103997 / JCM 8858 / NBRC 14720 / NCIMB 2260 / Gabara) (Halobacterium pharaonis): msrA (Q3IUS0; by sequence model)
- Nautilia profundicola (strain ATCC BAA-1463 / DSM 18972 / AmH): msrA (B9LA36; by sequence model)
- Neisseria gonorrhoeae: msrAB (P14930)
- Neisseria meningitidis serogroup A / serotype 4A (strain DSM 15465 / Z2491): msrAB (Q9JWM8)
- Neisseria meningitidis serogroup B (strain ATCC BAA-335 / MC58): msrAB (Q9K1N8)
- Nitratiruptor sp. (strain SB155-2): msrA (A6Q418; by sequence model)
- Nitrobacter winogradskyi (strain ATCC 25391 / DSM 10237 / CIP 104748 / NCIMB 11846 / Nb-255): msrA (Q3SU08; by sequence model)
- Nocardia farcinica (strain IFM 10152): msrA (Q5YUS0; by sequence model)
- Nostoc sp. (strain PCC 7120 / SAG 25.82 / UTEX 2576): msrA2 (Q8YWD8); msrA1 (Q8YXZ4)
- Paenarthrobacter aurescens (strain TC1): msrA (A1R7D2; by sequence model)
- Parafrankia sp. (strain EAN1pec): msrA (A8L177; by sequence model)
- Paramagnetospirillum magneticum (strain ATCC 700264 / AMB-1) (Magnetospirillum magneticum): msrA (Q2W5W8; by sequence model)
- Pasteurella multocida (strain Pm70): msrA (Q9CN40; by sequence model)
- Pectobacterium atrosepticum (strain SCRI 1043 / ATCC BAA-672) (Erwinia carotovora subsp. atroseptica): msrA (Q6D151; by sequence model)
- Pectobacterium carotovorum subsp. carotovorum (strain PC1): msrA (C6DDM6; by sequence model)
- Pelagibacter ubique (strain HTCC1062): msrA (Q4FP80; by sequence model)
- Photobacterium profundum (strain SS9): msrA (Q6LV65; by sequence model)
- Photorhabdus laumondii subsp. laumondii (strain DSM 15139 / CIP 105565 / TT01) (Photorhabdus luminescens subsp. laumondii): msrA (Q7MYW1; by sequence model)
- Picrophilus torridus (strain ATCC 700027 / DSM 9790 / JCM 10055 / NBRC 100828 / KAW 2/3): msrA (Q6L2S4; by sequence model)
- Polynucleobacter asymbioticus (strain DSM 18221 / CIP 109841 / QLW-P1DMWA-1) (Polynucleobacter necessarius subsp. asymbioticus): msrA (A4SWL6; by sequence model)
- Pseudarthrobacter chlorophenolicus (strain ATCC 700700 / DSM 12829 / CIP 107037 / JCM 12360 / KCTC 9906 / NCIMB 13794 / A6) (Arthrobacter chlorophenolicus): msrA (B8HA70; by sequence model)
- Pseudomonas aeruginosa (strain ATCC 15692 / DSM 22644 / CIP 104116 / JCM 14847 / LMG 12228 / 1C / PRS 101 / PAO1): msrA (Q9HUF1)
- Pseudomonas aeruginosa (strain LESB58): msrA (B7V3B1; by sequence model)
- Pseudomonas aeruginosa (strain UCBPP-PA14): msrA (Q02EZ9; by sequence model)
- Pseudomonas entomophila (strain DSM 28517 / CCUG 61470 / CECT 7985 / L48): msrA (Q1I3L0; by sequence model)
- Pseudomonas fluorescens: msrA (O69761; by sequence model)
- Pseudomonas putida (strain ATCC 47054 / DSM 6125 / CFBP 8728 / NCIMB 11950 / KT2440): msrA (Q88QZ8; by sequence model)
- Pseudomonas putida (strain GB-1): msrA (B0KJ25; by sequence model)
- Pseudomonas putida (strain W619): msrA (B1JE82; by sequence model)
- Pseudomonas savastanoi pv. phaseolicola (strain 1448A / Race 6) (Pseudomonas syringae pv. phaseolicola (strain 1448A / Race 6)): msrA (Q48CJ2; by sequence model)
- Pseudomonas syringae pv. syringae (strain B728a): msrA (Q4ZM24; by sequence model)
- Pseudomonas syringae pv. tomato (strain ATCC BAA-871 / DC3000): msrA (Q88AI5; by sequence model)
- Psychrobacter arcticus (strain DSM 17307 / VKM B-2377 / 273-4): msrA (Q4FQB0; by sequence model)
- Psychrobacter cryohalolentis (strain ATCC BAA-1226 / DSM 17306 / VKM B-2378 / K5): msrA (Q1Q8I3; by sequence model)
- Psychrobacter sp. (strain PRwf-1): msrA (A5WC53; by sequence model)
- Ralstonia nicotianae (strain ATCC BAA-1114 / GMI1000) (Ralstonia solanacearum): msrA (Q8Y1C6; by sequence model)
- Rhizobium meliloti (strain 1021) (Ensifer meliloti) (Sinorhizobium meliloti): msrA2 (Q92LI5); msrA1 (Q92SY7); msrA3 (Q92Y45)
- Rhodopirellula baltica (strain DSM 10527 / NCIMB 13988 / SH1): msrA2 (Q7UJI2; by sequence model); msrA1 (Q7UJK0; by sequence model)
- Rhodospirillum centenum (strain ATCC 51521 / SW): msrA (B6IS04; by sequence model)
- Rhodospirillum rubrum (strain ATCC 11170 / ATH 1.1.1 / DSM 467 / LMG 4362 / NCIMB 8255 / S1): msrA (Q2RRT3; by sequence model)
- Rippkaea orientalis (strain PCC 8801 / RF-1) (Cyanothece sp. (strain PCC 8801)): msrA (B7K079; by sequence model)
- Ruthia magnifica subsp. Calyptogena magnifica: msrA (A1AWS4; by sequence model)
- Saccharolobus solfataricus (strain ATCC 35092 / DSM 1617 / JCM 11322 / P2) (Sulfolobus solfataricus): msrA (Q97Y45; by sequence model)
- Saccharomyces cerevisiae (strain ATCC 204508 / S288c) (Baker's yeast): MXR1 (P40029)
- Saccharophagus degradans (strain 2-40 / ATCC 43961 / DSM 17024): msrA (Q21JK7; by sequence model)
- Salinispora arenicola (strain CNS-205): msrA (A8M3K6; by sequence model)
- Salinispora tropica (strain ATCC BAA-916 / DSM 44818 / JCM 13857 / NBRC 105044 / CNB-440): msrA (A4X3E5; by sequence model)
- Salmonella agona (strain SL483): msrA (B5F3D4; by sequence model)
- Salmonella arizonae (strain ATCC BAA-731 / CDC346-86 / RSK2980): msrA (A9MEZ2; by sequence model)
- Salmonella choleraesuis (strain SC-B67): msrA (Q57GH3; by sequence model)
- Salmonella dublin (strain CT_02021853): msrA (B5FSB9; by sequence model)
- Salmonella enteritidis PT4 (strain P125109): msrA (B5R0T7; by sequence model)
- Salmonella gallinarum (strain 287/91 / NCTC 13346): msrA (B5R9G7; by sequence model)
- Salmonella heidelberg (strain SL476): msrA (B4TFF2; by sequence model)
- Salmonella newport (strain SL254): msrA (B4T3H1; by sequence model)
- Salmonella paratyphi A (strain AKU_12601): msrA (B5BKM8; by sequence model)
- Salmonella paratyphi A (strain ATCC 9150 / SARB42): msrA (Q5PJ81; by sequence model)
- Salmonella paratyphi B (strain ATCC BAA-1250 / SPB7): msrA (A9N540; by sequence model)
- Salmonella paratyphi C (strain RKS4594): msrA (C0Q6H8; by sequence model)
- Salmonella schwarzengrund (strain CVM19633): msrA (B4TT49; by sequence model)
- Salmonella typhi: msrA (Q8Z150; by sequence model)
- Salmonella typhimurium (strain LT2 / SGSC1412 / ATCC 700720): msrA (Q8ZK71; by sequence model)
- Schizosaccharomyces pombe (strain 972 / ATCC 24843) (Fission yeast): mxr1 (Q09859)
- Serratia proteamaculans (strain 568): msrA (A8G8X6; by sequence model)
- Shigella boydii serotype 18 (strain CDC 3083-94 / BS512): msrA (B2TZL3; by sequence model)
- Shigella boydii serotype 4 (strain Sb227): msrA (Q31TF9; by sequence model)
- Shigella dysenteriae serotype 1 (strain Sd197): msrA (Q328B8; by sequence model)
- Shigella flexneri: msrA (P0A745)
- Shigella flexneri serotype 5b (strain 8401): msrA (Q0SXG5; by sequence model)
- Shigella sonnei (strain Ss046): msrA (Q3YUC8; by sequence model)
- Solanum lycopersicum (Tomato) (Lycopersicon esculentum): E4 (P54153)
- Staphylococcus aureus (strain COL): msrA (Q5HG58; by sequence model)
- Staphylococcus aureus (strain MRSA252): msrA2 (Q6GGY3; by sequence model); msrA1 (Q6GH44; by sequence model)
- Staphylococcus aureus (strain MSSA476): msrA2 (Q6G9D7; by sequence model); msrA1 (Q6G9J8; by sequence model)
- Staphylococcus aureus (strain MW2): msrA1 (P0A083); msrA2 (P0A085)
- Staphylococcus aureus (strain NCTC 8325 / PS 47): msrA1 (P0A084); msrA2 (P0A086)
- Streptococcus agalactiae serotype III (strain NEM316): msrA (Q8E434; by sequence model)
- Streptococcus agalactiae serotype Ia (strain ATCC 27591 / A909 / CDC SS700): msrA (Q3K013; by sequence model)
- Streptococcus agalactiae serotype V (strain ATCC BAA-611 / 2603 V/R): msrA (Q8DYH1; by sequence model)
- Streptococcus equi subsp. equi (strain 4047): msrA (C0MBS9; by sequence model)
- Streptococcus equi subsp. zooepidemicus (strain H70): msrA (C0MCD1; by sequence model)
- Streptococcus equi subsp. zooepidemicus (strain MGCS10565): msrA (B4U465; by sequence model)
- Streptococcus gordonii (strain Challis / ATCC 35105 / BCRC 15272 / CH1 / DL1 / V288): msrAB (Q9LAM9)
- Streptococcus mutans serotype c (strain ATCC 700610 / UA159): msrA (Q8DSY4; by sequence model)
- Streptococcus pneumoniae serotype 4 (strain ATCC BAA-334 / TIGR4): msrAB1 (P0A3Q9); msrAB2 (P65443)
- Streptococcus pyogenes serotype M1: msrAB (Q99YT1); msrA (Q9A149; by sequence model)
- Streptococcus pyogenes serotype M12 (strain MGAS2096): msrA (Q1JD56; by sequence model)
- Streptococcus pyogenes serotype M12 (strain MGAS9429): msrA (Q1JN29; by sequence model)
- Streptococcus pyogenes serotype M18 (strain MGAS8232): msrAB (Q8P046); msrA (Q8P272; by sequence model)
- Streptococcus pyogenes serotype M2 (strain MGAS10270): msrA (Q1JI75; by sequence model)
- Streptococcus pyogenes serotype M28 (strain MGAS6180): msrA (Q48UX4; by sequence model)
- Streptococcus pyogenes serotype M3 (strain ATCC BAA-595 / MGAS315): msrA.2 (P0DC38; by sequence model); msrAB (P0DC40)
- Streptococcus pyogenes serotype M3 (strain SSI-1): msrA.2 (P0DC39; by sequence model); msrAB (P0DC41)
- Streptococcus pyogenes serotype M49 (strain NZ131): msrA (B5XK66; by sequence model)
- Streptococcus pyogenes serotype M5 (strain Manfredo): msrA (A2RG28; by sequence model)
- Streptococcus pyogenes serotype M6 (strain ATCC BAA-946 / MGAS10394): msrAB (Q5XAX5); msrA (Q5XDH1; by sequence model)
- Streptococcus uberis (strain ATCC BAA-854 / 0140J): msrA (B9DRF3; by sequence model)
- Streptomyces avermitilis (strain ATCC 31267 / DSM 46492 / JCM 5070 / NBRC 14893 / NCIMB 12804 / NRRL 8165 / MA-4680): msrA (Q82I51; by sequence model)
- Streptomyces coelicolor (strain ATCC BAA-471 / A3(2) / M145): msrA (Q9EWF7; by sequence model)
- Streptomyces griseus subsp. griseus (strain JCM 4626 / CBS 651.72 / NBRC 13350 / KCC S-0626 / ISP 5235): msrA (B1W2P8; by sequence model)
- Sulfolobus acidocaldarius (strain ATCC 33909 / DSM 639 / JCM 8929 / NBRC 15157 / NCIMB 11770): msrA (Q4J9L3; by sequence model)
- Synechocystis sp. (strain ATCC 27184 / PCC 6803 / Kazusa): msrA1 (P72622); msrA2 (P72800)
- Thermoactinomyces vulgaris: msrA (Q9AJF7; by sequence model)
- Thermus thermophilus (strain ATCC 27634 / DSM 579 / HB8): msrA (Q53W34; by sequence model)
- Thermus thermophilus (strain ATCC BAA-163 / DSM 7039 / HB27): msrA (Q746G0; by sequence model)
- Treponema pallidum (strain DSM 117211 / Nichols): msrAB (O83641)
- Trichodesmium erythraeum (strain IMS101): msrA (Q119G2; by sequence model)
- Ureaplasma parvum serovar 3 (strain ATCC 27815 / 27 / NCTC 11736): msrA (B1AIS8; by sequence model)
- Ureaplasma parvum serovar 3 (strain ATCC 700970): msrA (Q9PQK2; by sequence model)
- Ureaplasma urealyticum serovar 10 (strain ATCC 33699 / Western): msrA (B5ZB99; by sequence model)
- Vesicomyosocius okutanii subsp. Calyptogena okutanii (strain HA): msrA (A5CWI5; by sequence model)
- Vibrio cholerae serotype O1 (strain ATCC 39315 / El Tor Inaba N16961): msrAB (Q9KLX6); msrA (Q9KP30)
- Vibrio cholerae serotype O1 (strain ATCC 39541 / Classical Ogawa 395 / O395): msrA (A5F587; by sequence model)
- Vibrio cholerae serotype O1 (strain M66-2): msrA (C3LRL2; by sequence model)
- Vibrio parahaemolyticus serotype O3:K6 (strain RIMD 2210633): msrA (Q87SW6; by sequence model)
- Vibrio vulnificus (strain CMCP6): msrA (Q8DE84; by sequence model)
- Xanthomonas campestris pv. campestris (strain 8004): msrA (Q4UR77; by sequence model)
- Xanthomonas campestris pv. campestris (strain ATCC 33913 / DSM 3586 / NCPPB 528 / LMG 568 / P 25): msrA (Q8PCA6; by sequence model)
- Xanthomonas campestris pv. campestris (strain B100): msrA (B0RUE7; by sequence model)
- Xanthomonas citri pv. citri (strain 306): msrA (Q8PNY8; by sequence model)
- Xanthomonas euvesicatoria pv. vesicatoria (strain 85-10) (Xanthomonas campestris pv. vesicatoria): msrA (Q3BX45; by sequence model)
- Xanthomonas oryzae pv. oryzae (strain MAFF 311018): msrA (Q2NZR7; by sequence model)
- Xanthomonas oryzae pv. oryzae (strain PXO99A): msrA (B2SQI9; by sequence model)
- Xanthomonas phaseoli pv. phaseoli (Xanthomonas campestris pv. phaseoli): msrA (Q8VS50; by sequence model)
- Xylella fastidiosa (strain 9a5c): msrA (Q9PC45)
- Xylella fastidiosa (strain M12): msrA (B0U2B7; by sequence model)
- Xylella fastidiosa (strain M23): msrA (B2I4P8; by sequence model)
- Xylella fastidiosa (strain Temecula1 / ATCC 700964): msrA (Q87D27; by sequence model)
- Yersinia enterocolitica serotype O:8 / biotype 1B (strain NCTC 13174 / 8081): msrA (A1JIU0; by sequence model)
- Yersinia pestis: msrA (Q8ZB94; by sequence model)
- Yersinia pestis (strain Pestoides F): msrA (A4TRL2; by sequence model)
- Yersinia pestis bv. Antiqua (strain Angola): msrA (A9R574; by sequence model)
- Yersinia pestis bv. Antiqua (strain Antiqua): msrA (Q1CBX8; by sequence model)
- Yersinia pestis bv. Antiqua (strain Nepal516): msrA (Q1CEI4; by sequence model)
- Yersinia pseudotuberculosis serotype I (strain IP32953): msrA (Q66F89; by sequence model)
- Yersinia pseudotuberculosis serotype IB (strain PB1/+): msrA (B2K2M6; by sequence model)
- Yersinia pseudotuberculosis serotype O:1b (strain IP 31758): msrA (A7FMV2; by sequence model)
- Yersinia pseudotuberculosis serotype O:3 (strain YPIII): msrA (B1JML1; by sequence model)

Literature: PMID:15680230, PMID:12837786, PMID:15680231, PMID:11812798, PMID:15680228, PMID:15680233, PMID:11779133

Enzyme classification: EC 1.8.4.11, peptide-methionine (S)-S-oxide reductase
Gene Ontology function: GO:0008113 peptide-methionine (S)-S-oxide reductase activity
Cross-references: EcoCyc RXN-8668; MetaCyc RXN-8668; KEGG R04120
Rhea entry RHEA:14217.
